Ubiquinone biosynthesis in Bartonella quintana (strain Toulouse) (Rochalimaea quintana)

Class: Cofactor biosynthesis

Member: Probable chorismate pyruvate-lyase, gene ubiC (BQ09210), UniProt Q6FZ67, EC 4.1.3.40
  chorismate = 4-hydroxybenzoate + pyruvate [RHEA:16505]
  Location: Cytoplasm
  Function: Removes the pyruvyl group from chorismate, with concomitant aromatization of the ring, to provide 4-hydroxybenzoate (4HB) for the ubiquinone pathway.
  Evidence for the pathway: by sequence model
Member: Ubiquinone/menaquinone biosynthesis C-methyltransferase UbiE, gene ubiE (BQ00360), UniProt Q6G1I2, EC 2.1.1.163, 2.1.1.201
  a 2-demethylmenaquinol + S-adenosyl-L-methionine = a menaquinol + S-adenosyl-L-homocysteine + H(+) [RHEA:42640]
  a 2-methoxy-6-(all-trans-polyprenyl)benzene-1,4-diol + S-adenosyl-L-methionine = a 5-methoxy-2-methyl-3-(all-trans-polyprenyl)benzene-1,4-diol + S-adenosyl-L-homocysteine + H(+) [RHEA:28286]
  Evidence for the pathway: by sequence model
Member: Ubiquinone biosynthesis O-methyltransferase, gene ubiG (BQ03050), UniProt Q6G0I1, EC 2.1.1.222, 2.1.1.64
  a 3-demethylubiquinol + S-adenosyl-L-methionine = a ubiquinol + S-adenosyl-L-homocysteine + H(+) [RHEA:44380]
  a 3-(all-trans-polyprenyl)benzene-1,2-diol + S-adenosyl-L-methionine = a 2-methoxy-6-(all-trans-polyprenyl)phenol + S-adenosyl-L-homocysteine + H(+) [RHEA:31411]
  Function: O-methyltransferase that catalyzes the 2 O-methylation steps in the ubiquinone biosynthetic pathway.
  Evidence for the pathway: by sequence model
